7,8-dihydroneopterin triphosphate biosynthesis in Wigglesworthia glossinidia brevipalpis

Class: Cofactor biosynthesis

Sub-pathway: 7,8-dihydroneopterin triphosphate from GTP
Step 1 of 1: GTP cyclohydrolase 1, gene folE (WIGBR3170), UniProt Q8D2N7, EC 3.5.4.16
  GTP + H2O = 7,8-dihydroneopterin 3'-triphosphate + formate + H(+) [RHEA:17473]
  Evidence for the pathway: by sequence model
